Organism: Bordetella bronchiseptica RB50
Source: RegPrecise 3
Regulator type: Transcription factor
Size: 2 genes in 1 operons
Method: comparative genomics reconstruction; positions are relative to the first gene's start codon

Regulated operons:
Operon oapT-oapD
  Site: TTCTGTACAGTT-(11)-AACTACACAGTT-(15)-GATTGTATATTT at -204 (score 14.4)
  oapT (BB0869): Omega-amino acid--pyruvate aminotransferase (EC 2.6.1.18), PLP dependent
  oapD (BB0868): Predicted NAD-dependent succinate-semialdehyde dehydrogenase (EC 1.2.1.16)

Regulon: OapR regulon
Biological process: Gamma-aminobutyrate utilization
Regulator family: GntR/MocR
Regulator locus tag: BB0870
Regulog: OapR - Alcaligenaceae
